Adenylate cyclase type 9 (gene ADCY9, UniProt O60503, HMDBP00709, locus 16p13.3); also called ATP pyrophosphate-lyase 9, Adenylate cyclase type IX, Adenylyl cyclase 9

Organism: Homo sapiens
EC: 4.6.1.1
Location: Membrane; Multi-pass membrane protein
General function: Involved in phosphorus-oxygen lyase activity
Specific function: May play a fundamental role in situations where fine interplay between intracellular calcium and cAMP determines the cellular function. May be a physiologically relevant docking site for calcineurin (By similarity).
Domains: Guanylate_cyc (PF00211)

Reactions:
reaction R00089 (experimental data)
reaction R00434 (experimental data)

Pathways:
Bile secretion (map04976); Calcium signaling pathway (map04020); Chemokine signaling pathway (map04062); Cholinergic synapse (map04725); Circadian entrainment (map04713); Dilated cardiomyopathy (map05414); Endocrine and other factor-regulated calcium reabsorption (map04961); GABAergic synapse (map04727); Gap junction (map04540); Gastric acid secretion (map04971); Glutamatergic synapse (map04724); GnRH signaling pathway (map04912); Human T-cell leukemia virus 1 infection (map05166); Insulin secretion (map04911); Melanogenesis (map04916); Morphine addiction (map05032); Oocyte meiosis (map04114); Pancreatic secretion (map04972); Progesterone-mediated oocyte maturation (map04914); Purine metabolism (map00230); Retrograde endocannabinoid signaling (map04723); Salivary secretion (map04970); Vascular smooth muscle contraction (map04270); Vasopressin-regulated water reabsorption (map04962); Vibrio cholerae infection (map05110)

Associated metabolites:
Calcium; Cyclic AMP; Magnesium; Pyrophosphate; Pyruvic acid; Adenosine triphosphate; NAD; Guanosine triphosphate; Cyclic GMP; NADH; Phosphate

Gene Ontology:
Biological process: water transport; synaptic transmission; intracellular signal transduction; fibroblast growth factor receptor signaling pathway; epidermal growth factor receptor signaling pathway; nerve growth factor receptor signaling pathway; energy reserve metabolic process; transmembrane transport; cellular response to glucagon stimulus; activation of phospholipase C activity; activation of protein kinase A activity; adenylate cyclase-activating G-protein coupled receptor signaling pathway; adenylate cyclase-inhibiting G-protein coupled receptor signaling pathway
Cellular component: intracellular; integral to plasma membrane
Function: phosphorus-oxygen lyase activity; lyase activity; catalytic activity
Molecular function: ATP binding; adenylate cyclase activity; metal ion binding
Process: metabolic process; nitrogen compound metabolic process; cellular nitrogen compound metabolic process; nucleobase, nucleoside, nucleotide and nucleic acid metabolic process; nucleobase, nucleoside and nucleotide metabolic process; nucleoside phosphate metabolic process; nucleotide metabolic process; cellular process; signal transduction; physiological process; metabolism; cell communication; cellular metabolism; nucleobase, nucleoside, nucleotide and nucleic acid metabolism; nucleotide metabolism; intracellular signaling pathway; signaling; signaling pathway; nucleoside monophosphate metabolic process; nucleoside monophosphate biosynthetic process; cyclic nucleotide biosynthetic process; intracellular signaling cascade; nucleotide biosynthesis; cyclic nucleotide biosynthesis

References:
PMID 15489334, PMID 18669648, PMID 17081983, PMID 12168954, PMID 9628581, PMID 9628827, PMID 12972952, PMID 15879435, PMID 12477932